Pathway: protein ubiquitination
Organism: Candida albicans (Yeast)

Class: Protein modification

Member: Ubiquitin-conjugating enzyme E2 4, gene UBC4, UniProt P43102, EC 2.3.2.23
  S-ubiquitinyl-[E1 ubiquitin-activating enzyme]-L-cysteine + [E2 ubiquitin-conjugating enzyme]-L-cysteine = [E1 ubiquitin-activating enzyme]-L-cysteine + S-ubiquitinyl-[E2 ubiquitin-conjugating enzyme]-L-cysteine.
  Function: E2 ubiquitin-conjugating enzyme that catalyzes the covalent attachment of ubiquitin to other proteins (By similarity). Mediates the selective degradation of short-lived and abnormal proteins (By similarity). Mediates ubiquitination of PEX5 (By similarity).
  Evidence for the pathway: by sequence model
